An enzyme

Reaction
* 2-hydroxy-2H-1,4-benzoxazin-3(4H)-one + [reduced NADPH---hemoprotein reductase] + O2 = 2,4-dihydroxy-2H-1,4-benzoxazin-3(4H)-one + [oxidized NADPH---hemoprotein reductase] + H2O

Reactions in KEGG
* HBOA + [Reduced NADPH---hemoprotein reductase] + Oxygen <=> DIBOA + [Oxidized NADPH---hemoprotein reductase] + H2O (R07423)

Substrates
* 2-hydroxy-2H-1,4-benzoxazin-3(4H)-one; [reduced NADPH---hemoprotein reductase]; O2

Products
* 2,4-dihydroxy-2H-1,4-benzoxazin-3(4H)-one; [oxidized NADPH---hemoprotein reductase]; H2O

Pathways
* Benzoxazinoid biosynthesis (map00402)
* Biosynthesis of various plant secondary metabolites (map00999)
* Metabolic pathways (map01100)
* Biosynthesis of secondary metabolites (map01110)

The enzyme described above: 2-hydroxy-1,4-benzoxazin-3-one monooxygenase
EC 1.14.14.110
Class: Oxidoreductases > Acting on paired donors, with incorporation or reduction of molecular oxygen > With reduced flavin or flavoprotein as one donor, and incorporation of one atom of oxygen into the other donor
Systematic name: 2-hydroxy-2H-1,4-benzoxazin-3(4H)-one,[reduced NADPH---hemoprotein reductase]:oxygen oxidoreductase (N-hydroxylating)
Also called: BX5 (gene name); CYP71C3 (gene name)

Comment
* A cytochrome P-450 (heme-thiolate) protein. The enzyme is involved in the biosynthesis of protective and allelophatic benzoxazinoids in some plants, most commonly from the family of Poaceae (grasses).

Orthologs
* 2-hydroxy-1,4-benzoxazin-3-one monooxygenase (BX5, CYP71C3, K13226)

History
* EC 1.14.14.110 created 2012 as EC 1.14.13.140, transferred 2018 to EC 1.14.14.110

References
* Bailey BA and Larson RL. Maize Microsomal Benzoxazinone N-Monooxygenase. Plant Physiol 95:792-796 (1991) PMID:16668055
* Glawischnig E et al. Cytochrome P450 monooxygenases of DIBOA biosynthesis: specificity and conservation among grasses. Phytochemistry 50:925-30 (1999) PMID:10385992
